Relations between molecules in a Homo sapiens pathway from PathBank.
The pairs below are inferred automatically from reactions and complexes. Any citations are for those, not for the pair itself.

Each of F13A1, F13B changes the state of FGA, FGB, FGG.
vitamin K epoxide is consumed under control of GGCX; VKORC1 [PMID 23928358, 29581108].
vitamin K epoxide is used to produce phylloquinone.
Each of GGCX, VKORC1 controls production of phylloquinone.
Found in complexes with one another: FGA, FGB, FGG [PMID 19296670].
Found in complexes with one another: F13A1, F13B [PMID 12524220, 14681455, 27363989].
Found in complexes with one another: F3, F7 [PMID 7662667, 12787023].
Found in complexes with one another: F8, F9.

Genes (11): F13A1, F13B, F3, F7, F8, F9, FGA, FGB, FGG, GGCX, VKORC1
Small molecules (2): phylloquinone; vitamin K epoxide

Pathway: Tenecteplase Action Pathway